# Carbamazepine Drug Metabolism Action Pathway (PW144681)

Organism: Homo sapiens
Category: Drug Action

## Compounds and other labels in the diagram
Carbamazepine